Malondialdehyde
Micropterus salmoides, Comparative Toxicogenomics Database, MeSH D008315

Effects on cell and tissue processes:
- [Chlorpyrifos affects lipid catabolic process] which results in increased abundance of Malondialdehyde, in Liver (PMID 33848913)
- [Chlorpyrifos affects lipid catabolic process] which results in increased abundance of Malondialdehyde, in Gills (PMID 33848913)
- [Chlorpyrifos affects lipid catabolic process] which results in increased abundance of Malondialdehyde, in Intestines (PMID 33848913)
- Curcumin inhibits the reaction [[Chlorpyrifos affects lipid catabolic process] which results in increased abundance of Malondialdehyde], in Gills (PMID 33848913)
- Curcumin inhibits the reaction [[Chlorpyrifos affects lipid catabolic process] which results in increased abundance of Malondialdehyde], in Intestines (PMID 33848913)
- Curcumin inhibits the reaction [[Chlorpyrifos affects lipid catabolic process] which results in increased abundance of Malondialdehyde], in Liver (PMID 33848913)
